Kanosamine biosynthesis: steps and enzymes across species

Class: Antibiotic biosynthesis. Curated in 1 organisms.

Members:
- 3-oxo-glucose-6-phosphate:glutamate aminotransferase (EC 2.6.1.104), 1 protein: 3-dehydro-D-glucose 6-phosphate + L-glutamate = D-kanosamine 6-phosphate + 2-oxoglutarate
- Kanosamine-6-phosphate phosphatase (EC 3.1.3.92), 1 protein: D-kanosamine 6-phosphate + H2O = kanosamine + phosphate
- Glucose-6-phosphate 3-dehydrogenase (EC 1.1.1.361), 1 protein: D-glucose 6-phosphate + NAD(+) = 3-dehydro-D-glucose 6-phosphate + NADH + H(+)
